Organism: Homo sapiens
Type: enzyme
Location: Membrane; Single-pass type I membrane protein
General function: Involved in protein kinase activity
Specific function: May function as a cell adhesion molecule that acts as a regulator of planar cell polarity. Seems to lack tyrosine-protein kinase activity
Domains: Pkinase_Tyr (PF07714), I-set (PF07679)

Associated metabolites:
Adenosine triphosphate; ADP

Gene Ontology:
Component: integral to membrane; intrinsic to membrane; membrane part; cell part
Function: transmembrane receptor protein tyrosine kinase activity; protein tyrosine kinase activity; protein kinase activity; protein binding; atp binding; adenyl ribonucleotide binding; purine nucleoside binding; binding; catalytic activity; transferase activity; adenyl nucleotide binding; nucleoside binding; kinase activity; transferase activity, transferring phosphorus-containing groups
Process: protein amino acid phosphorylation; cell adhesion; cellular process; metabolic process; cellular metabolic process; phosphorylation; phosphorus metabolic process; phosphate metabolic process

References:
PMID 14574404, PMID 19159218, PMID 19349973, PMID 14702039, PMID 15489334, PMID 17344846, PMID 12754519, PMID 7478540, PMID 8882711, PMID 12427550

Protein: Tyrosine-protein kinase-like 7 (gene PTK7, UniProt Q13308, HMDBP01181, locus 6p21.1-p12.2); also called CCK-4, Colon carcinoma kinase 4, Protein-tyrosine kinase 7